O(2)-(2,4-dinitrophenyl) 1-((4-ethoxycarbonyl)piperazin-1-yl)diazen-1-ium-1,2-diolate
Rattus norvegicus, Comparative Toxicogenomics Database, MeSH C474958

Interactions in context:
- O(2)-(2,4-dinitrophenyl) 1-((4-ethoxycarbonyl)piperazin-1-yl)diazen-1-ium-1,2-diolate promotes the reaction [Arsenic results in increased phosphorylation of and results in increased activity of MAPK1 protein] (PMID 15210857)
- O(2)-(2,4-dinitrophenyl) 1-((4-ethoxycarbonyl)piperazin-1-yl)diazen-1-ium-1,2-diolate promotes the reaction [Arsenic results in increased phosphorylation of and results in increased activity of MAPK3 protein] (PMID 15210857)
- O(2)-(2,4-dinitrophenyl) 1-((4-ethoxycarbonyl)piperazin-1-yl)diazen-1-ium-1,2-diolate promotes the reaction [Arsenic results in increased phosphorylation of and results in increased activity of MAPK8 protein] (PMID 15210857)
- O(2)-(2,4-dinitrophenyl) 1-((4-ethoxycarbonyl)piperazin-1-yl)diazen-1-ium-1,2-diolate promotes the reaction [Arsenic results in increased phosphorylation of and results in increased activity of MAPK9 protein] (PMID 15210857)
